NUCB2/Nesfatin-1 drives breast cancer metastasis through the up-regulation of cholesterol synthesis via the mTORC1 pathway
NUCB2/Nesfatin-1 drives breast cancer metastasis through the up-regulation of cholesterol synthesis via the mTORC1 pathway. Siyi Ning, et al. J Transl Med. 2023;21:362. PMC10243030, F7

A schematic illustrating the role of NUCB2/Nesfatin-1 in regulating breast cancer invasion and metastasis via the mTORC1 signal pathway

Possible Homo sapiens genes, matched automatically to the figure's text: NUCB2, HMGCR, CDH1, CDH2
